A compound

Properties
- Formula: C9H12N3O7P
- Exact mass: 305.0413
- Mol weight: 305.18

Reactions
- CTP <=> this compound + Diphosphate (R00574, EC 4.6.1.6)

Pathways
- Pyrimidine metabolism (map00240)

Classification
- Compounds with biological roles > Nucleic acids > Cyclic nucleotides > 3',5'-Cyclic nuclcleotides

This compound is 3',5'-Cyclic CMP.
KEGG compound C00941
Also called: Cytidine 3',5'-cyclic monophosphate

Cross-references
- CAS: 3616-08-8
- PubChem: 4193
- ChEBI: 17065
- PDB-CCD: CC7[PDBj]
- J-GLOBAL: J413.990I
